Rosaramicin propionate (USAN)
KEGG drug D05759

Properties:
* Formula: C34H55NO10
* Exact mass: 637.3826
* Mol weight: 637.80

Efficacy:
* Antibacterial

Class:
* Antibacterial
* DG01551  Macrolide antibiotic
* DG01876  16-Membered ring macrolide antibiotic

Classification:
* Drug groups > Antibacterial > DG01551  Macrolide antibiotic > DG01876  16-Membered ring macrolide antibiotic > DG01513  Rosaramicin
* Antimicrobials > Antibacterials > Protein biosynthesis inhibitor > Macrolide

Comment:
* Chemical structure group: DG01513

Cross-references:
* CAS: 51481-64-2
* PubChem: 47207420
* LigandBox: D05759
* NIKKAJI: J34.160F
